A lipid-related gene of Danio rerio (LIPID MAPS Proteome Database).

GO function: sialyltransferase activity (IEA)
GO process: protein glycosylation (IEA)
GO component: Golgi apparatus (IEA); integral component of membrane (IEA)
Domains: Glycosyl transferase, family 29

This is st6galnac5b, ST6 (alpha-N-acetyl-neuraminyl-2,3-beta-galactosyl-1,3)-N-acetylgalactosaminide alpha-2,6-sialyltransferase 5b (Danio rerio).